EBF1: pathway-derived functional interactions
Reactome functional interaction network. Organism: Homo sapiens.

- EBF1 acts on [expression control, same reaction] NCOA3.
- EBF1 acts on [expression control] APP, ARID5A, ASCL1, BATF, BHLHE40, CBFA2T3, CCNK, CDC73, CHD3, CIITA, CREB3, CSRNP1, DDX17, DEAF1, DMRT2, DNM2, EHF, GATA3, GFI1, GRHL3, GSC, HCFC2, HOMEZ, HOXB9, HOXC5, HOXC6, IKZF2, IKZF3, IRF2, IRF4, IRF5, IRF6, IRX4, JUNB, KLF1, KLF6, MSL3, NFATC4, NONO, POU2F2, PPP1R13L, PRMT1, RARA, RECQL5, RFX5, RHOH, RUNX1, RUNX3, SHH, SMARCE1, SOX15, SOX18, SP140, SPDEF, SPIB, SRCAP, TBX21, TCEA2, TFAP2C, TFCP2L1, TP63, ZNF267, ZNF8.
- EBF1 acts on and is inhibited (-) by [activation, inhibition] NFKB1, NR2F2, RELA, TGFB1, TNF, WNT1, WNT10B.
- EBF1 is acted on by [expression control, same reaction] EP300.
- EBF1 is acted on by [expression control] JUN.
- EBF1 is functionally linked, without direction, to [same complex, shared input] LDB1, LHX2.
- EBF1 is functionally linked, without direction, to [same reaction] ADIRF, CCNC, CDK19, CDK8, CEBPA, CEBPB, CEBPD, CREBBP, FAM120B, HELZ2, KLF5, MED1, MED10, MED11, MED12, MED13, MED13L, MED14, MED15, MED16, MED17, MED18, MED19, MED20, MED21, MED22, MED23, MED24, MED25, MED26, MED27, MED28, MED29, MED30, MED31, MED4, MED6, MED7, MED8, MED9, NCOA1, NCOA2, PPARG, PPARGC1A, RXRA, SREBF1, SREBF2, THRAP3, ZNF467, ZNF638.